LIPC: pathway-derived functional interactions
Reactome functional interaction network. Organism: Homo sapiens.

LIPC acts on [activation] APOB, APOE, LDLR.
LIPC is acted on by [expression control] USF1, USF2.
LIPC is functionally linked, without direction, to [same complex, shared input] LMF1.